Apobec1, apolipoprotein B mRNA editing enzyme, catalytic polypeptide 1 (Rattus norvegicus)

Lipid-related gene in the LIPID MAPS Proteome Database (LMP012505). Gene ID 25383. UniProt P38483.

Synonyms: REPR;
Alternate names: C->U-editing enzyme APOBEC-1; Apolipoprotein B editing protein; apolipoprotein B editing complex 1; apolipoprotein B mRNA-editing enzyme 1;
Map Location: 4q42
EC Number: 3.5.4.-
Summary: required for post transcriptional editing of apolipoprotein B mRNA [RGD, Feb 2006]
Cofactor: Name=Zn(2+); Xref=ChEBI:CHEBI:29105; Evidence= ;
Function: Catalytic component of the apolipoprotein B mRNA editing enzyme complex which is responsible for the postranscriptional editing of a CAA codon for Gln to a UAA codon for stop in the APOB mRNA. May also play a role in the epigenetic regulation of gene expression through the process of active DNA demethylation.
Similarity: Belongs to the cytidine and deoxycytidylate deaminase family
Subcellular Location: Cytoplasm .
Subunit: Homodimer. Part of the apolipoprotein B mRNA editing complex with A1CF. Interacts with SYNCRIP. Interacts with HNRPAB (By similarity)
Tissue Specificity: Expressed in the liver as well as small intestine.
Reactome pathways: Formation of the Editosome; Gene Expression; mRNA Editing; mRNA Editing: C to U Conversion
GO function: AU-rich element binding (IEA); cytidine deaminase activity (NAS); RNA binding (NAS); zinc ion binding (IEA)
GO process: cellular response to insulin stimulus (IEP); cytidine deamination (IDA); cytidine metabolic process (IC); cytidine to uridine editing (IDA); defense response to virus (IDA); DNA demethylation (ISS); lipoprotein biosynthetic process (IEA); lipoprotein transport (IEA); mRNA modification (IDA); mRNA processing (IEA); mRNA stabilization (IEA); negative regulation of methylation-dependent chromatin silencing (ISS); regulation of cell proliferation (IEA); response to calcium ion (IDA); response to drug (IDA); response to ethanol (IDA); response to gamma radiation (IEA); response to osmotic stress (IDA); response to zinc ion (IEP)
GO component: cytoplasm (ISS); nucleus (NAS)
Domains: APOBEC-like, N-terminal; APOBEC/CMP deaminase, zinc-binding; Cytidine_deaminase-like